MNXR188529: 5'-nucleotidase (UMP)

Reaction: uridine + phosphate = UMP + H2O
Mass and charge balanced.
Compounds:
- uridine (MNXM1103104; chebi:16704), C9H12N2O6, charge 0, SMILES O=C1C=CN([C@@H]2O[C@H](CO)[C@@H](O)[C@H]2O)C(=O)N1
- phosphate (MNXM9; chebi:43474), HO4P, charge -2, SMILES [H]OP(=O)([O-])[O-]
- UMP (MNXM1104823; chebi:57865), C9H11N2O9P, charge -2, SMILES O=C1C=CN([C@@H]2O[C@H](COP(=O)([O-])[O-])[C@@H](O)[C@H]2O)C(=O)N1
- H2O (WATER; mnx:WATER), H2O, charge 0, SMILES [H]O[H]
EC numbers: 3.1.3.-; 3.1.3.2 (acid phosphatase); 3.1.3.5 (5'-nucleotidase); 3.1.3.91 (7-methylguanosine nucleotidase)

The same reaction in each source database:
- BiGG NTD2 (5'-nucleotidase (UMP)): Phosphate + Uridine = H2O H2O + UMP C9H11N2O9P
- BiGG NTD2e (5'-nucleotidase (UMP), extracellular): Phosphate + Uridine = H2O H2O + UMP C9H11N2O9P
- BiGG NTD2l (5'-nucleotidase (UMP), lysosome): Phosphate + Uridine = H2O H2O + UMP C9H11N2O9P
- BiGG NTD2m (5'-nucleotidase (UMP), mitochondrial): Phosphate + Uridine = H2O H2O + UMP C9H11N2O9P
- BiGG NTD2pp (5'-nucleotidase (UMP)): Phosphate + Uridine = H2O H2O + UMP C9H11N2O9P
- KEGG R00963 (uridine 5'-monophosphate phosphohydrolase): UMP + H2O <=> Uridine + Orthophosphate
- MetaCyc RXN-14025: UMP + H2O => uridine + phosphate
- Rhea 29359: UMP + H2O = uridine + phosphate
- SABIO-RK 210: H2O + UMP = Phosphate + Uridine
- ModelSEED rxn00708 (Uridine 5'-monophosphate phosphohydrolase; 5'-AMP nucleotidase; 5'-AMPase; 5'-adenylic phosphatase; 5'-mononucleotidase; 5'-nucleotidase; 5'-nucleotidase (UMP); 5'-ribonucleotide phosphohydrolase; AMP phosphatase; AMP phosphohydrolase; AMPase; IMP 5'-nucleotidase; R00963; UMPase; adenosine 5'-phosphatase; adenosine monophosphatase; snake venom 5'-nucleotidase; thimidine monophosphate nucleotidase; ump nucleotidase; uridine 5'-nucleotidase): H2O + UMP = Phosphate + Uridine
- ModelSEED rxn18975 (adenosine 5'-phosphatase; 5'-AMP nucleotidase; 5'-AMPase; 5'-adenylic phosphatase; 5'-mononucleotidase; 5'-nucleotidase; 5'-nucleotidase (UMP); 5'-ribonucleotide phosphohydrolase; 5-NUCLEOTID-RXN.p.metaexp.UMP_URIDINE; AMP phosphatase; AMP phosphohydrolase; AMPase; IMP 5'-nucleotidase; UMPase; Uridine 5'-monophosphate phosphohydrolase; adenosine monophosphatase; snake venom 5'-nucleotidase; thimidine monophosphate nucleotidase; ump nucleotidase; uridine 5'-nucleotidase): H2O + UMP = Phosphate + Uridine
- ModelSEED rxn31059 (RXNQT-4150; 5'-AMP nucleotidase; 5'-AMPase; 5'-adenylic phosphatase; 5'-mononucleotidase; 5'-nucleotidase; 5'-nucleotidase (UMP); 5'-ribonucleotide phosphohydrolase; AMP phosphatase; AMP phosphohydrolase; AMPase; IMP 5'-nucleotidase; UMPase; Uridine 5'-monophosphate phosphohydrolase; adenosine 5'-phosphatase; adenosine monophosphatase; reac_1269; snake venom 5'-nucleotidase; thimidine monophosphate nucleotidase; ump nucleotidase; uridine 5'-nucleotidase): H2O + UMP = Phosphate + Uridine
- VMH NTD2: Water + UMP => hydrogenphosphate + Uridine
- VMH NTD2e: Water + UMP => hydrogenphosphate + Uridine
- VMH NTD2l: Water + UMP => hydrogenphosphate + Uridine
- VMH NTD2m: Water + UMP => hydrogenphosphate + Uridine
